Ligand: compound 10b [PMID: 26222319]
Type: synthetic organic

Targets:
1. poly(ADP-ribose) polymerase 1 [PARP1] (inhibitor, inhibition; pKd 7.1; human; PMID 26222319)
2. poly(ADP-ribose) polymerase 2 [PARP2] (inhibitor, inhibition; pKd 6.9; human; PMID 26222319)